Tamm41 (MGI:MGI:1916221)
Organism: Mus musculus
Type: Gene Ontology causal activity model

Other statements:
- Tamm41 (located in mitochondrion (part of brain)) [high throughput direct assay: PMID 14651853]
- Tamm41 (located in mitochondrion (part of heart)) [high throughput direct assay: PMID 14651853]
- Tamm41 (located in mitochondrion (part of liver)) [high throughput direct assay: PMID 14651853]
- Tamm41 (located in mitochondrion (part of metanephros)) [high throughput direct assay: PMID 14651853]
- Tamm41 (located in mitochondrion) [high throughput direct assay: PMID 18614015]